Reaction: S-Adenosyl-L-methionine + Isoeugenol <-> S-Adenosyl-L-homocysteine + Methylisoeugenol (SABIO-RK)
Pathways: Phenylpropanoid biosynthesis
KEGG Reaction: R07240 R07240
MetaNetX Reaction: MNXR173066

Clarkia breweri: (iso)eugenol O-methyltransferase (EC 2.1.1.146), IEMT1 (O04385). Source: Identification of specific residues involved in substrate discrimination in two plant O-methyltransferases (PMID 10415125).
  S-Adenosyl-L-methionine + Isoeugenol => S-Adenosyl-L-homocysteine + Methylisoeugenol; recombinant; 30 °C; kcat/Km(Isoeugenol) 1.1e+09 M^-1 s^-1, Km(Isoeugenol) 7.4e-05 M, concentration(unknown compound) 0.002 to 0.2 mg/ml, kcat 0.08 s^-1
  S-Adenosyl-L-methionine + Isoeugenol => S-Adenosyl-L-homocysteine + Methylisoeugenol
  Isoeugenol + S-Adenosyl-L-methionine => Methylisoeugenol + S-Adenosyl-L-homocysteine
Clarkia breweri: caffeate O-methyltransferase (EC 2.1.1.68), COMT (O23760), IEMT1 (O04385). Source: Identification of specific residues involved in substrate discrimination in two plant O-methyltransferases (PMID 10415125).
  Isoeugenol + S-Adenosyl-L-methionine => Methylisoeugenol + S-Adenosyl-L-homocysteine
  values for mutant 11' (L130F/C131L/M133T/N134A/Q135T/T164N/A165E), 30.0 °C: Km(Isoeugenol) 5.6e-05 M, kcat(Isoeugenol) 0.006 s^-1, kcat/Km(Isoeugenol) 1e+07 M^-1 s^-1
Ocimum basilicum: (iso)eugenol O-methyltransferase (EC 2.1.1.146), EOMT1 (Q93WU2). Source: Characterization of phenylpropene O-methyltransferases from sweet basil: facile change of substrate specificity and convergent evolution within a plant O-methyltransferase family (PMID 11884690).
  Isoeugenol + S-Adenosyl-L-methionine => Methylisoeugenol + S-Adenosyl-L-homocysteine; rate law Michaelis-Menten; recombinant; pH 7, 30 °C; kcat/Km(Isoeugenol) 1.3e+08 M^-1 s^-1, concentration(S-Adenosyl-L-methionine) 1.5e-05 M, kcat 0.0013 s^-1, Vmax 1.9e-06 katal g^-1, Km(Isoeugenol) 1e-05 M